Possible Homo sapiens genes, matched automatically to the figure's text: RELA, CHUK, TAAR1

Caption: Significantly modulated KEGG pathways in BS + ET group versus PC group comparison. (A) Expression patterns of the DEGs of MAPK signaling pathway. (B) Expression patterns of the DEGs of toll-like receptor signaling pathway. (C) Expression patterns of the DEGs of NOD-like receptor signaling pathway. (D) Expression patterns of the DEGs of cytokine–cytokine receptor interaction. Highlighted genes with red color represent up-regulated expression patterns and highlighted genes with green color represent down-regulated expression patterns.
Paper: Transcriptome Analysis Revealed Ameliorative Effects of Bacillus Based Probiotic on Immunity, Gut Barrier System, and Metabolism of Chicken under an Experimentally Induced Eimeria tenella Infection. Fareed Uddin Memon, et al. Genes (Basel). 2021 Apr;12(4):536. PMC8067821, F5a
Pathway figure: Transcriptome Analysis Revealed Ameliorative Effects of Bacillus Based Probiotic on Immunity, Gut Barrier System, and Metabolism of Chicken under an Experimentally Induced Eimeria tenella Infection
